Regulon: HutC regulon
Organism: Caulobacter sp. K31
Source: RegPrecise 3
Regulator type: Transcription factor
Regulation mode: repressor
Size: 11 genes in 3 operons
Method: comparative genomics reconstruction; positions are relative to the first gene's start codon
Biological process: Histidine utilization
Effector: cis-Urocanic acid
Regulator family: GntR/Others
Regulator locus tag: Caul_2358, Caul_1300
Regulog: HutC - Caulobacterales

Regulated operons:
- omp-Caul_2357-Caul_2357-hutC. Site: CAAATGTATATACATAGA at -105 (score 4.9). Genes: omp (Caul_2355): TonB-dependent receptor; Caul_2357 (Caul_2356): Optional hypothetical component of omp transporter (PepSY-associated TM helix); Caul_2357: Optional hypothetical component of omp transporter (PepSY-associated TM helix); hutC (Caul_2358): Histidine utilization repressor, GntR family.
- hutF-hutC. Site: GATATGTATAGACATATT at -40 (score 5.8). Genes: hutF (Caul_1299): Formiminoglutamic iminohydrolase (EC 3.5.3.13); hutC (Caul_1300): Histidine utilization repressor, GntR family.
- hutI-hutH-hutG-hutU-hutD. Site: AATATGTCTATACATATC at -64 (score 5.8). Genes: hutI (Caul_1298): Imidazolonepropionase (EC 3.5.2.7); hutH (Caul_1297): Histidine ammonia-lyase (EC 4.3.1.3); hutG (Caul_1296): N-formylglutamate deformylase (EC 3.5.1.68); hutU (Caul_1295): Urocanate hydratase (EC 4.2.1.49); hutD (Caul_1294): Conserved hypothetical protein related to histidine degradation.
